Pathway: putrescine biosynthesis via agmatine pathway
Organism: Escherichia coli O6:K15:H31 (strain 536 / UPEC)

Class: Amine and polyamine biosynthesis

Sub-pathway: putrescine from agmatine
Step 1 of 1: Agmatinase, gene speB (ECP_2931), UniProt Q0TDR4, EC 3.5.3.11
  agmatine + H2O = urea + putrescine [RHEA:13929]
  Cofactors: Mn(2+)
  Function: Catalyzes the formation of putrescine from agmatine.
  Evidence for the pathway: by sequence model
